Glycolysis/Gluconeogenesis

Organism: Mycoplasma genitalium G37
Source: MgenCyc 16.0

Steps:
1. coenzyme A [c] + nicotinamide adenine dinucleotide, oxidized [c] + pyruvate [c] <=> Acetyl-CoA [c] + carbon dioxide [c] + nicotinamide adenine dinucleotide, reduced [c] (EC 1.2.4.1; AceE)
   enzyme: pyruvate dehydrogenase, encoded by dihydrolipoamide dehydrogenase (MG_271) + dihydrolipoamide acetyltransferase (MG_272) + pyruvate dehydrogenase component E1, beta subunit (MG_273) + pyruvate dehydrogenase component E1, alpha subunit (MG_274); cofactors: flavin adenine dinucleotide, oxidized, thiamine diphosphate; located in c
2. D-Glycerate 2-phosphate [c] <=> water [c] + phosphoenolpyruvate [c] (EC 4.2.1.11; Eno)
   enzyme: enolase, encoded by enolase (MG_407); located in c
3. D-Fructose 1,6-bisphosphate [c] <=> D-glyceraldehdye-3-phosphate [c] + Dihydroxyacetone phosphate [c] (EC 4.1.2.13; Fba)
   enzyme: fructose-bisphosphate aldolase, encoded by fructose-1,6-bisphosphate aldolase, class II (MG_023); located in c
4. nicotinamide adenine dinucleotide, oxidized [c] + phosphate [c] + D-glyceraldehdye-3-phosphate [c] <=> 3-Phospho-D-glyceroyl phosphate [c] + hydrogen ion [c] + nicotinamide adenine dinucleotide, reduced [c] (EC 1.2.1.12; GapA)
   enzyme: glyceraldehyde-3-phosphate dehydrogenase, encoded by glyceraldehyde-3-phosphate dehydrogenase, type I (MG_301); located in c
5. 3-Phospho-D-glycerate [c] <=> D-Glycerate 2-phosphate [c] (EC 5.4.2.1; GpmA)
   enzyme: phosphoglycerate mutase, encoded by 2,3-bisphosphoglycerate-independent phosphoglycerate mutase (MG_430); located in c
6. ATP [c] + D-Fructose 6-phosphate [c] => ADP [c] + D-Fructose 1,6-bisphosphate [c] + hydrogen ion [c] (EC 2.7.1.11; PfkA1)
   enzyme: phosphofructokinase, encoded by 6-phosphofructokinase (MG_215); located in c
7. D-Fructose 6-phosphate [c] + GTP [c] => D-Fructose 1,6-bisphosphate [c] + GDP [c] + hydrogen ion [c] (EC 2.7.1.11; PfkA2)
   enzyme: phosphofructokinase, encoded by 6-phosphofructokinase (MG_215); located in c
8. dATP [c] + D-Fructose 6-phosphate [c] => dADP [c] + D-Fructose 1,6-bisphosphate [c] + hydrogen ion [c] (EC 2.7.1.4; PfkA3)
   enzyme: phosphofructokinase, encoded by 6-phosphofructokinase (MG_215); located in c
9. D-Fructose 6-phosphate [c] + ITP [c] => D-Fructose 1,6-bisphosphate [c] + hydrogen ion [c] + IDP [c] (EC 2.7.1.11; PfkA4)
   enzyme: phosphofructokinase, encoded by 6-phosphofructokinase (MG_215); located in c
10. D-Fructose 6-phosphate [c] + UTP [c] <=> D-Fructose 1,6-bisphosphate [c] + hydrogen ion [c] + UDP [c] (EC 2.7.1.11; PfkA5)
   enzyme: phosphofructokinase, encoded by 6-phosphofructokinase (MG_215); located in c
11. D-Glucose 6-phosphate [c] <=> D-Fructose 6-phosphate [c] (EC 5.3.1.9; Pgi)
   enzyme: glucose-6-phosphate isomerase, encoded by glucose-6-phosphate isomerase (MG_111); located in c
12. ADP [c] + 3-Phospho-D-glyceroyl phosphate [c] <=> ATP [c] + 3-Phospho-D-glycerate [c] (EC 2.7.2.3; Pgk1)
   enzyme: phosphoglycerate kinase, encoded by phosphoglycerate kinase (MG_300); located in c
13. 3-Phospho-D-glyceroyl phosphate [c] + GDP [c] <=> 3-Phospho-D-glycerate [c] + GTP [c] (EC 2.7.2.3; Pgk2)
   enzyme: phosphoglycerate kinase, encoded by phosphoglycerate kinase (MG_300); located in c
14. dADP [c] + 3-Phospho-D-glyceroyl phosphate [c] <=> dATP [c] + 3-Phospho-D-glycerate [c] (EC 2.7.2.3; Pgk3)
   enzyme: phosphoglycerate kinase, encoded by phosphoglycerate kinase (MG_300); located in c
15. 3-Phospho-D-glyceroyl phosphate [c] + IDP [c] <=> 3-Phospho-D-glycerate [c] + ITP [c] (EC 2.7.2.3; Pgk4)
   enzyme: phosphoglycerate kinase, encoded by phosphoglycerate kinase (MG_300); located in c
16. dGDP [c] + 3-Phospho-D-glyceroyl phosphate [c] <=> dGTP [c] + 3-Phospho-D-glycerate [c] (EC 2.7.2.3; Pgk5)
   enzyme: phosphoglycerate kinase, encoded by phosphoglycerate kinase (MG_300); located in c
17. ADP [c] + hydrogen ion [c] + phosphoenolpyruvate [c] <=> ATP [c] + pyruvate [c] (EC 2.7.1.40; Pyk_ADP)
   enzyme: pyruvate kinase, encoded by pyruvate kinase (MG_216); located in c
18. CDP [c] + hydrogen ion [c] + phosphoenolpyruvate [c] <=> CTP [c] + pyruvate [c] (EC 2.7.1.40; Pyk_CDP)
   enzyme: pyruvate kinase, encoded by pyruvate kinase (MG_216); located in c
19. dADP [c] + hydrogen ion [c] + phosphoenolpyruvate [c] <=> dATP [c] + pyruvate [c] (EC 2.7.1.40; Pyk_DADP)
   enzyme: pyruvate kinase, encoded by pyruvate kinase (MG_216); located in c
20. dCDP [c] + hydrogen ion [c] + phosphoenolpyruvate [c] <=> dCTP [c] + pyruvate [c] (EC 2.7.1.40; Pyk_DCDP)
   enzyme: pyruvate kinase, encoded by pyruvate kinase (MG_216); located in c
21. dGDP [c] + hydrogen ion [c] + phosphoenolpyruvate [c] <=> dGTP [c] + pyruvate [c] (EC 2.7.1.40; Pyk_DGDP)
   enzyme: pyruvate kinase, encoded by pyruvate kinase (MG_216); located in c
22. dTDP [c] + hydrogen ion [c] + phosphoenolpyruvate [c] <=> dTTP [c] + pyruvate [c] (EC 2.7.1.40; Pyk_DTDP)
   enzyme: pyruvate kinase, encoded by pyruvate kinase (MG_216); located in c
23. dUDP [c] + hydrogen ion [c] + phosphoenolpyruvate [c] <=> dUTP [c] + pyruvate [c] (EC 2.7.1.40; Pyk_DUDP)
   enzyme: pyruvate kinase, encoded by pyruvate kinase (MG_216); located in c
24. GDP [c] + hydrogen ion [c] + phosphoenolpyruvate [c] <=> GTP [c] + pyruvate [c] (EC 2.7.1.40; Pyk_GDP)
   enzyme: pyruvate kinase, encoded by pyruvate kinase (MG_216); located in c
25. hydrogen ion [c] + IDP [c] + phosphoenolpyruvate [c] <=> ITP [c] + pyruvate [c] (EC 2.7.1.40; Pyk_IDP)
   enzyme: pyruvate kinase, encoded by pyruvate kinase (MG_216); located in c
26. hydrogen ion [c] + phosphoenolpyruvate [c] + TDP [c] <=> pyruvate [c] + TTP [c] (EC 2.7.1.40; Pyk_TDP)
   enzyme: pyruvate kinase, encoded by pyruvate kinase (MG_216); located in c
27. hydrogen ion [c] + phosphoenolpyruvate [c] + UDP [c] <=> pyruvate [c] + UTP [c] (EC 2.7.1.40; Pyk_UDP)
   enzyme: pyruvate kinase, encoded by pyruvate kinase (MG_216); located in c
28. Dihydroxyacetone phosphate [c] <=> D-glyceraldehdye-3-phosphate [c] (EC 5.3.1.1; TpiA)
   enzyme: triose-phosphate isomerase, encoded by triosephosphate isomerase (MG_431); located in c

Genes (13): dihydrolipoamide dehydrogenase, dihydrolipoamide acetyltransferase, pyruvate dehydrogenase component E1, beta subunit, pyruvate dehydrogenase component E1, alpha subunit, enolase, fructose-1,6-bisphosphate aldolase, class II, glyceraldehyde-3-phosphate dehydrogenase, type I, 2,3-bisphosphoglycerate-independent phosphoglycerate mutase, 6-phosphofructokinase, glucose-6-phosphate isomerase, phosphoglycerate kinase, pyruvate kinase, triosephosphate isomerase

Identifier: GLYCOLYSIS
Pathway class: Pathway
